LPCAT2, lysophosphatidylcholine acyltransferase 2 (Homo sapiens)

Lipid-related gene in the LIPID MAPS Proteome Database (LMP006725). Gene ID 54947. UniProt Q7L5N7.

Synonyms: AYTL1; LysoPAFAT
Alternate names: lysophosphatidylcholine acyltransferase 2; LPCAT-2; 1-AGPAT 11; LPAAT-alpha; LPC acyltransferase 2; acyltransferase like 1; acyltransferase-like 1; 1-AGP acyltransferase 11; lysoPC acyltransferase 2; lyso-PAF acetyltransferase; acetyl-CoA:lyso-PAF acetyltransferase; lysophosphatidic acid acyltransferase alpha; 1-acylglycerophosphocholine O-acyltransferase; 1-acylglycerol-3-phosphate O-acyltransferase 11; 1-alkylglycerophosphocholine O-acetyltransferase; acyl-CoA:lysophosphatidylcholine acyltransferase 2; lyso-platelet-activating factor (PAF) acetyltransferase; acetyl-CoA:lyso-platelet-activating factor acetyltransferase
Map Location: 16q12.2
EC Number: 2.3.1.23
Summary: This gene encodes a member of the lysophospholipid acyltransferase family. The encoded enzyme may function in two ways: to catalyze the biosynthesis of platelet-activating factor (1-O-alkyl-2-acetyl-sn-glycero-3-phosphocholine) from 1-O-alkyl-sn-glycero-3-phosphocholine, and to catalyze the synthesis of glycerophospholipid precursors from arachidonyl-CoA and lysophosphatidylcholine. The encoded protein may function in membrane biogenesis and production of platelet-activating factor in inflammatory cells. The enzyme may localize to the endoplasmic reticulum and the Golgi. [provided by RefSeq, Feb 2009]
Catalytic Activity: Acetyl-CoA + 1-alkyl-sn-glycero-3- phosphocholine = CoA + 2-acetyl-1-alkyl-sn-glycero-3- phosphocholine.
Catalytic Activity: Acyl-CoA + 1-acyl-sn-glycero-3-phosphocholine = CoA + 1,2-diacyl-sn-glycero-3-phosphocholine.
Catalytic Activity: Acyl-CoA + 1-acyl-sn-glycerol 3-phosphate = CoA + 1,2-diacyl-sn-glycerol 3-phosphate.
Enzyme Regulation: Acetyltransferase activity is increased following acute inflammatory stimulation by lipopolysaccharide (LPS). Acyltransferase activity is unchanged (By similarity).
Function: Possesses both acyltransferase and acetyltransferase activities. Activity is calcium-dependent. Involved in platelet- activating factor (PAF) biosynthesis by catalyzing the conversion of the PAF precursor, 1-O-alkyl-sn-glycero-3-phosphocholine (lyso- PAF) into 1-O-alkyl-2-acetyl-sn-glycero-3-phosphocholine (PAF). Also converts lyso-PAF to 1-O-alkyl-2-acyl-sn-glycero-3- phosphocholine (PC), a major component of cell membranes and a PAF precursor. Under resting conditions, acyltransferase activity is preferred. Upon acute inflammatory stimulus, acetyltransferase activity is enhanced and PAF synthesis increases. Also catalyzes the conversion of 1-acyl-sn-glycero-3-phosphocholine to 1,2- diacyl-sn-glycero-3-phosphocholine. {ECO
Pathway: Lipid metabolism; phospholipid metabolism.
Similarity: Belongs to the 1-acyl-sn-glycerol-3-phosphate acyltransferase family.
Similarity: Contains 2 EF-hand domains. {ECO
Subcellular Location: Endoplasmic reticulum membrane ; Single-pass type II membrane protein . Golgi apparatus membrane {ECO
KEGG pathways: Ether lipid metabolism; Glycerophospholipid metabolism
Reactome pathways: Acyl chain remodelling of PC; Glycerophospholipid biosynthesis
GO function: 1-acylglycerol-3-phosphate O-acyltransferase activity (IEA); 1-acylglycerophosphocholine O-acyltransferase activity (IDA); 1-alkylglycerophosphocholine O-acetyltransferase activity (ISS); calcium ion binding (IEA)
GO process: glycerophospholipid biosynthetic process (TAS); membrane organization (ISS); phosphatidylcholine acyl-chain remodeling (IDA); phospholipid metabolic process (TAS); platelet activating factor biosynthetic process (ISS); small molecule metabolic process (TAS)
GO component: endoplasmic reticulum (IDA); endoplasmic reticulum membrane (TAS); Golgi stack (ISS); integral component of membrane (IEA); lipid particle (IDA)
Domains: EF-Hand 1, calcium-binding site; EF-hand domain; EF-hand domain pair; Phospholipid/glycerol acyltransferase